MNXR118768: [CysO sulfur-carrier protein]-thiocarboxylate-dependent cysteine synthase

Reaction: O-phospho-L-serine + a [CysO sulfur-carrier protein]-thiocarboxylate = C-terminal Gly-NH-CH(2)-C(O)S-L-Cys + phosphate
Not balanced or not checked.
Compounds:
- O-phospho-L-serine (MNXM1094062; chebi:57524), C3H6NO6P, charge -2, SMILES [NH3+][C@@H](COP(=O)([O-])[O-])C(=O)[O-]
- a [CysO sulfur-carrier protein]-thiocarboxylate (MNXM148019; metacycM:Thiocarboxylated-CysO), C4H7N2O2S*, charge 0, SMILES [*]NCC(=O)NCC(=O)S
- C-terminal Gly-NH-CH(2)-C(O)S-L-Cys (MNXM147926; chebi:90783), C7H12N3O4S*, charge 0, SMILES [*]NCC(=O)NCC(=O)SC[C@H]([NH3+])C(=O)[O-]
- phosphate (MNXM9; chebi:43474), HO4P, charge -2, SMILES [H]OP(=O)([O-])[O-]
EC numbers: 2.5.1.113 ([CysO sulfur-carrier protein]-thiocarboxylate-dependent cysteine synthase)

The same reaction in each source database:
- MetaCyc RXN-14566: O-phospho-L-serine + a [CysO sulfur-carrier protein]-thiocarboxylate => a [CysO sulfur-carrier protein]-Gly-NH-CH2-C(O)-S-L-cysteine + phosphate
